ATIC (Homo sapiens): relations recorded in Comparative Toxicogenomics Database
Pathway Commons computed the links between genes from records about chemicals. Many just mean that two genes share a chemical or a treatment in the cited papers.

ATIC has its expression controlled by FGF2 [PMID 37664457].
ATIC has its state changed by AQP7 [PMID 11972053, 32406909]; AQP9 [PMID 11972053, 19341753, 32406909]; AS3MT [PMID 28537708, 32406909]; CTSL [PMID 23968587, 32406909]; GSTO1 [PMID 16930657, 32406909]; PNP [PMID 12928150, 19248796, 32406909]; SLCO1B1 [PMID 16479312, 32406909].
ATIC is affected by 1-chloro-2,4-dinitrobenzene; 2-palmitoylglycerol [PMID 37199045]; 4,4'-sulfonyldiphenol [PMID 34186270]; Arsenic Trioxide [PMID 29633893]; Lactic Acid [PMID 30851411]; Salinomycin [PMID 19682730]; T-2 toxin [PMID 34581912]; all-trans-retinoic acid [PMID 33167477]; aristolochic acid A [PMID 33212167]; arsenite(3-) [PMID 32406909]; bisphenol A [PMID 21786754, 30903817, 31675489, 34186270, 35999755, 37567409]; caffeine [PMID 35688186]; chloropicrin [PMID 26352163, 28476498]; cisplatin [PMID 27594783]; cobalt dichloride [PMID 19320972]; deguelin [PMID 33512557]; doxorubicin [PMID 29803840]; genistein [PMID 22228119]; ivermectin [PMID 32959892]; menadione [PMID 20044591]; methotrexate [PMID 23897011]; paracetamol [PMID 21420995]; urethane [PMID 28818685]; valproic acid [PMID 19101580, 25979313].
ATIC is in a complex with G3BP1.